Relations of Homo sapiens CRIP2 in Comparative Toxicogenomics Database, through Pathway Commons
Pathway Commons computed the links between genes from records about chemicals. Many just mean that two genes share a chemical or a treatment in the cited papers.

CRIP2 has its state changed by AQP7 [PMID 11972053, 32406909]; AQP9 [PMID 11972053, 19341753, 32406909]; AS3MT [PMID 28537708, 32406909]; CTSL [PMID 23968587, 32406909]; GSTO1 [PMID 16930657, 32406909]; PNP [PMID 12928150, 19248796, 32406909]; SLCO1B1 [PMID 16479312, 32406909].
CRIP2 is affected by 2,2',4,4'-Tetrabromodiphenyl ether [PMID 31675489]; 2,3,7,8-tetrachlorodibenzodioxine [PMID 20106945, 24713691, 33387578]; 2,4,6-tribromophenol [PMID 31675489]; 2,4-dibromophenyl 2,4,6-tribromophenyl ether [PMID 31675489]; 3,3',5,5'-tetrabromobisphenol A [PMID 31675489]; 4-hydroxyphenyl retinamide [PMID 16671099]; Resveratrol [PMID 19167446]; aflatoxin B1 [PMID 20106945]; arsenite(3-) [PMID 32406909]; atrazine [PMID 22378314]; benzo[a]pyrene [PMID 22228805, 27901495, 32234424]; benzo[a]pyrene diol epoxide I [PMID 20382639]; beta-naphthoflavone [PMID 32858204]; bisphenol A [PMID 30903817, 31601247, 37567409, 37664457]; bortezomib [PMID 20977926]; caffeine [PMID 35688186]; cisplatin [PMID 24280081, 25270620, 27392435]; cobalt dichloride [PMID 19320972]; copper(II) sulfate [PMID 19549813]; coumestrol [PMID 19167446]; cyclosporin A [PMID 20106945, 25562108, 27989131]; decabromodiphenyl ether [PMID 31675489]; diazinon [PMID 22964155]; doxorubicin [PMID 29385562, 29803840]; ethylparaben [PMID 37690743].
CRIP2 is affected by fulvestrant [PMID 31601247]; hexadecanoic acid [PMID 28073184]; hydrogen peroxide [PMID 21179406]; ivermectin [PMID 32959892]; methylarsonous acid [PMID 24625837]; paracetamol [PMID 22230336]; phenobarbital [PMID 19159669]; potassium chromate [PMID 22714537]; propanal [PMID 26079696]; ribonucleotide; silicon dioxide [PMID 25895662]; sodium arsenite [PMID 28589171, 34032870]; sulforaphane [PMID 31838189]; temozolomide [PMID 31758290]; tetrahydropalmatine [PMID 20109541]; triclosan [PMID 30510588]; valproic acid [PMID 17963808, 20546886, 23179753, 25979313, 29154799].
CRIP2 is in a complex with G3BP1.